5-Hydroxytryptophan
Rattus norvegicus, Comparative Toxicogenomics Database, MeSH D006916

Interactions in context:
- [DDC protein results in decreased carboxylation of 5-Hydroxytryptophan] which results in increased chemical synthesis of Serotonin (PMID 32243540)
- [TPH1 protein results in increased hydroxylation of Tryptophan] which results in increased chemical synthesis of 5-Hydroxytryptophan (PMID 32243540)
